# CMP-N-acetylneuraminate:lactosylceramide alpha-2,6-N-acetylneuraminyltransferase
KEGG reaction R06121

[Equation]
Lactosylceramide + CMP-N-acetylneuraminate <=> GM3 + CMP

[Enzymes]
* 2.4.99.2 Transferred to (EC 2.4.3.1)

[Comment]
* Same as: R03489
